Organism: Homo sapiens
Modification: phosphorylation

Substrates and sites (the sources may list a subunit or partner of the modifying enzyme):
AMOT: Ser175 [PhosphoSite, SIGNOR; PMID 24101513]
CDC26: Thr7 [PhosphoSite, REACH, RLIMS-P, Sparser; PMID 25723520]
INCENP: Ser894 [PhosphoSite, RLIMS-P; PMID 27512725]
KIF23: Ser716 [PhosphoSite]; Ser814 [PhosphoSite]
[this protein]: Ser674 [HPRD, KEA, PhosphoSite, phosphoELM; PMID 18691976]; Ser909 [PhosphoSite, RLIMS-P; PMID 21555462]; Ser1049 [KEA, PhosphoSite; PMID 15688006]
MAP3K11: Thr477 [PhosphoSite, REACH, Sparser; PMID 33875576]
MTF1: Ser152 [SIGNOR; PMID 35027733]
PPP1R12A: Ser445 [REACH, RLIMS-P, SIGNOR, Sparser; PMID 22641346, 23985307]; Ser473 [RLIMS-P, SIGNOR; PMID 22641346]
PRPS1: Ser285 [PhosphoSite, SIGNOR; PMID 34465890]
PRPS2: Thr285 [PhosphoSite, SIGNOR; PMID 34465890]
RAF1: Ser259 [PhosphoSite, REACH, RLIMS-P, Sparser; PMID 24929361, 25607644, 25953926, 27527217]
RPTOR: Ser606 [PhosphoSite, REACH, Sparser; PMID 32015438, 32664346, 34389720]
SASH1: Ser407 [PhosphoSite]
WWTR1: Ser89 [PhosphoSite, SIGNOR; PMID 21808241, 22658639]
YAP1: Ser61 [HPRD, PhosphoSite, REACH, RLIMS-P, Sparser, dbPTM, phosphoELM; PMID 25180175, 17974916, 18158288, 18669648]; Ser109 [HPRD, PhosphoSite, dbPTM, phosphoELM; PMID 15302935, 17974916, 18158288, 18220336]; Ser127 [HPRD, PhosphoSite, REACH, RLIMS-P, SIGNOR, Sparser, dbPTM, phosphoELM; PMID 21170084, 22658639, 22863277, 24525530, 24976283, 27322327, 29440169, 29487715, 29496737, 29680477, 30139767, 30466467, 31448276, 31627466, 31717606, 32390875, 33270624, 33800464, 17974916, 18158288, 18669648, 20048001]; Ser164 [HPRD, PhosphoSite, dbPTM, phosphoELM; PMID 17974916, 18158288]; Ser381 [PhosphoSite]; Ser397 [HPRD, PhosphoSite, SIGNOR, Sparser, dbPTM, phosphoELM; PMID 20048001, 31717606, 17974916, 18158288]

Enzyme: LATS1
Protein name: Serine/threonine-protein kinase LATS1